7-cyano-7-deazaguanine biosynthesis in Halobacterium salinarum (strain ATCC 29341 / DSM 671 / R1)

Class: Purine metabolism

Member: 7-cyano-7-deazaguanine synthase, gene queC (OE_5195R), UniProt B0R9W5, EC 6.3.4.20
  7-carboxy-7-carbaguanine + NH4(+) + 2 ATP => 7-cyano-7-carbaguanine + 2 AMP + 2 diphosphate + 2 H(+) [RHEA:27982]
  7-carboxy-7-carbaguanine + ATP + H(+) => 7-carboxyadenylyl-7-carbaguanine + diphosphate [RHEA:85175]
  7-carboxyadenylyl-7-carbaguanine + NH4(+) => 7-amido-7-carbaguanine + AMP + 2 H(+) [RHEA:85179]
  7-amido-7-carbaguanine + ATP => 7-iminomethyladenylyl-7-carbaguanine + diphosphate [RHEA:85183]
  7-iminomethyladenylyl-7-carbaguanine => 7-cyano-7-carbaguanine + AMP + H(+) [RHEA:85187]
  Cofactors: Zn(2+)
  Function: Catalyzes the ATP-dependent conversion of 7-carboxy-7-deazaguanine (CDG) to 7-cyano-7-deazaguanine (preQ(0)).
  Evidence for the pathway: by sequence model
Member: Probable 6-carboxy-5,6,7,8-tetrahydropterin synthase, gene queD (OE_5198R), UniProt B0R9W7, EC 4.1.2.50
  7,8-dihydroneopterin 3'-triphosphate + H2O => 6-carboxy-5,6,7,8-tetrahydropterin + triphosphate + acetaldehyde + 2 H(+) [RHEA:27966]
  Cofactors: Zn(2+)
  Evidence for the pathway: by similarity
Member: 7-carboxy-7-deazaguanine synthase, gene queE (OE_5197R), UniProt B0R9W6, EC 4.3.99.3
  6-carboxy-5,6,7,8-tetrahydropterin + H(+) = 7-carboxy-7-carbaguanine + NH4(+) [RHEA:27974]
  Cofactors: [4Fe-4S] cluster, S-adenosyl-L-methionine, Mg(2+)
  Function: Catalyzes the complex heterocyclic radical-mediated conversion of 6-carboxy-5,6,7,8-tetrahydropterin (CPH4) to 7-carboxy-7-deazaguanine (CDG), a step common to the biosynthetic pathways of all 7-deazapurine-containing compounds.
  Evidence for the pathway: by sequence model
